Reaction: FMNH2 (MNXM1107623) + Uracil (MNXM1368457) + 2 H(+) (MNXM1) + O2 (MNXM735438) = FMN (MNXM1364147) + (Z)-3-ureidoacrylate peracid (MNXM2304)
Mass and charge balanced.
Compounds:
- FMNH2 (MNXM1107623; chebi:57618), C17H21N4O9P, charge -2, SMILES CC1=C(C)C=C2C(=C1)NC1=C(NC(=O)NC1=O)N2C[C@H](O)[C@H](O)[C@H](O)COP(=O)([O-])[O-]
- Uracil (MNXM1368457; seedM:cpd00092), C4H4N2O2, charge 0, SMILES O=C1CC=NC(=O)N1
- H(+) (MNXM1; mnx:PROTON), H, charge 1, SMILES [H+]
- O2 (MNXM735438; chebi:15379), O2, charge 0, SMILES O=O
- FMN (MNXM1364147; chebi:17621), C17H21N4O9P, charge 0, SMILES CC1=C(C)C=C2C(=C1)N=C1C(=O)NC(=O)N=C1N2C[C@H](O)[C@H](O)[C@H](O)COP(=O)(O)O
- (Z)-3-ureidoacrylate peracid (MNXM2304; chebi:59889), C4H6N2O4, charge 0, SMILES NC(=O)N/C=C\C(=O)OO

The same reaction in each source database:
- ModelSEED: O2 + Uracil + FMNH2 = FMN + (Z)-3-Ureidoacrylate peracid

Names: uracil,FMNH2:oxygen oxidoreductase (uracil hydroxylating, ring-opening); R09936; pyrimidine oxygenase; pyrimidine monooxygenase
EC numbers: 1.14.99.46 (pyrimidine monooxygenase)
Source identifiers: ModelSEED rxn16776
MetaNetX MNXR192277
